Organism: Lactobacillus salivarius subsp. salivarius UCC118
Source: RegPrecise 3
Regulator type: Transcription factor
Regulation mode: repressor
Size: 3 genes in 1 operons
Method: comparative genomics reconstruction; positions are relative to the first gene's start codon

Regulated operons:
- copA2-copA3-copA. Site: GTGATTACAAATGTAAATTA at -35 (score 5.4). Genes: copA2 (LSL_1706): Copper-exporting ATPase (EC 3.6.3.4); copA3 (LSL_1705): Copper-exporting ATPase (EC 3.6.3.4); copA (LSL_1704): Copper-translocating P-type ATPase (EC 3.6.3.4).

Regulon: CopR regulon
Biological process: Copper homeostasis
Effector: Copper ion, (Cu2+)
Regulator family: CopY
Regulator locus tag: LSL_1318
Regulog: CopR - Lactobacillaceae
